MNXR198153: Exchange of Dihydroneopterin

Reaction: 7,8-dihydroneopterin (MNXM1371237) [side 1] = 7,8-dihydroneopterin (MNXM1371237) [side 2]
Mass and charge balanced. Transport between compartments.
EC numbers: 5.1.99.c

The same reaction in each source database:
- BiGG EX_HC01361_e (Exchange of Dihydroneopterin): Dihydroneopterin [model boundary] = Dihydroneopterin [extracellular]
- BiGG HMR_7906 (HMR 7906): Dihydroneopterin [extracellular] = Dihydroneopterin [cytosol]
- VMH HMR_7906: Dihydroneopterin [cytosol] => Dihydroneopterin [extracellular]
